chemokine cx3c
Organism: Homo sapiens
Source: ICELLNET, functional category of intercellular communication
Parent category: ligand

Members (2):
- CX3CL1, JAML